Organism: Homo sapiens
EC: 3.6.4.13
Specific function: In the process of mRNA degradation, may play a role in mRNA decapping.

Associated metabolites
Adenosine triphosphate; Water; ADP; Phosphate

Pathways
RNA degradation (map03018)

Gene Ontology
Biological process: cytoplasmic mRNA processing body assembly; gene expression; exonucleolytic nuclear-transcribed mRNA catabolic process involved in deadenylation-dependent decay
Cellular component: cytoplasmic stress granule; RNA-induced silencing complex; cytoplasmic mRNA processing body; cytosol
Molecular function: ATP-dependent helicase activity; RNA helicase activity; RNA binding; ATP binding

Protein: Probable ATP-dependent RNA helicase DDX6 (gene DDX6, UniProt P26196, HMDBP11693, locus 11q23.3); also called ATP-dependent RNA helicase p54, DEAD box protein 6, Oncogene RCK